NSF (Homo sapiens): relations recorded in Recon X
These relations were computed from reaction records, so a cited paper may support only one of the underlying steps.

NSF catalyses a step that follows the step catalysed by AK2 [PMID 195572, 8843353, 9434148, 11485571, 11959398, 12110673 and 1 more]; AK3 [PMID 11485571, 11959398, 12110673, 15528193]; NME4 [PMID 9099850, 11959398, 12110673, 15528193].
NSF catalyses a step that precedes the step catalysed by NME4 [PMID 9099850, 11959398, 12110673, 15528193].
NSF controls consumption of ADP [PMID 11959398, 12110673, 15528193]; hydrogenphosphate [PMID 11466413, 11577978, 11959398, 12110673, 15528193, 16055064 and 1 more].
NSF controls production of ATP(4-) [PMID 11959398, 12110673, 15528193].
NSF is in a complex with ATP5F1A; ATP5F1B; ATP5F1C; ATP5F1D; ATP5F1E; ATP5MC1; ATP5MC2; ATP5MC3; ATP5ME; ATP5MF; ATP5MG; ATP5PB; ATP5PD; ATP5PF.